MNXR184315: reaction in the MetaNetX namespace

Reaction: MONOMER0-4142 (MNXM1101081) + a menaquinol (MNXM736185) = DSBBPROT-MONOMER (MNXM1101103) + a menaquinone (MNXM732747)
Not balanced or not checked.
Compounds:
- MONOMER0-4142 (MNXM1101081; seedM:cpd36781), C10H13N4O4S2*4, charge 1, SMILES [*][NH2+][C@H]1CSSC[C@@H](C([*])=O)NC(=O)[C@H]([*])NC(=O)[C@H]([*])NC1=O
- a menaquinol (MNXM736185; metacycM:Menaquinols), C16H17O2*, charge 0, SMILES [*]C/C(C)=C/CC1=C(C)C(O)=C2C=CC=CC2=C1O
- DSBBPROT-MONOMER (MNXM1101103; seedM:cpd36866), C10H14N4O4S2*4, charge 0, SMILES [*][NH2+][C@@H](C[S-])C(=O)N[C@@H]([*])C(=O)N[C@@H]([*])C(=O)N[C@@H](CS)C([*])=O
- a menaquinone (MNXM732747; metacycM:Menaquinones), C16H15O2*, charge 0, SMILES [*]C/C(C)=C/CC1=C(C)C(=O)C2=CC=CC=C2C1=O

The same reaction in each source database:
- ModelSEED rxn41921: Menaquinones + DSBBPROT-MONOMER = Menaquinols + MONOMER0-4142
